# sequestosome 1
Class: protein
Family: Autophagy receptors
Genes: human SQSTM1; mouse Sqstm1; rat Sqstm1

Ligands:
YTK-2205 (agonist, activation; human)
oroxylin A (inhibition; pKd 5.9; human; Disrupts SQSTM1/PKCζ interaction; PMID 39313956)